Reaction: NADP(+) + tartrate = NADPH + xi-3-Hydroxy-2-oxobutanoic acid
Not balanced or not checked.
Compounds:
- NADP(+) (MNXM5; chebi:58349), C21H25N7O17P3, charge -3, SMILES NC(=O)C1=CC=C[N+]([C@@H]2O[C@H](COP(=O)([O-])OP(=O)([O-])OC[C@H]3O[C@@H](N4C=NC5=C4N=CN=C5N)[C@H](OP(=O)([O-])[O-])[C@@H]3O)[C@@H](O)[C@H]2O)=C1
- tartrate (MNXM737998; chebi:30929), C4H4O6, charge -2, SMILES O=C([O-])C(O)C(O)C(=O)[O-]
- NADPH (MNXM738702; chebi:57783), C21H26N7O17P3, charge -4, SMILES NC(=O)C1=CN([C@@H]2O[C@H](COP(=O)([O-])OP(=O)([O-])OC[C@H]3O[C@@H](N4C=NC5=C4N=CN=C5N)[C@H](OP(=O)([O-])[O-])[C@@H]3O)[C@@H](O)[C@H]2O)C=CC1
- xi-3-Hydroxy-2-oxobutanoic acid (MNXM9879; chebi:173438), C4H6O4, charge 0, SMILES CC(O)C(=O)C(=O)O

The same reaction in each source database:
- SABIO-RK: H+ + NADPH + 3-Hydroxy-2-oxobutanoate = NADP+ + Tartrate

Names: ketol-acid reductoisomerase (NADP(+))
EC numbers: 1.1.1.86 (ketol-acid reductoisomerase (NADP(+)))
Source identifiers: SABIO-RK 15371
MetaNetX MNXR194831
